MNXR183987: reaction in the MetaNetX namespace

Reaction: CDP-L-ribitol + Rbo5P-bGalNAc-13-bGlucNAc-14-Man6P-R = CMP + H(+) + Rbo5P-Rbo5P-GalNAc-GlucNAc-Man6P-R
Mass and charge balanced.

The same reaction in each source database:
- ModelSEED rxn41335: CDP-ribitol + Rbo5P-bGalNAc-13-bGlucNAc-14-Man6P-R = CMP + H+ + Rbo5P-Rbo5P-GalNAc-GlucNAc-Man6P-R
